Automatic matches of the figure's words to Homo sapiens gene names (unchecked): BNIP3L, FUNDC1, NRF1

Caption: OGD/R triggers mitochondria to produce high levels of ROS, which activates the mTORC1 signaling pathway leading to the activation of NRF1. Activated NRF1 translocates to the nucleus, inducing genes regulating proteasome subunits to promote mitochondrial fission, which reduces mtROS production and facilitates mitophagy. Activated NRF1 also upregulates genes encoding mitophagy regulators to directly drive mitophagy. Thus, NRF1 coordinates mitochondrial adaptations that preserves mitochondrial integrity and reduces ROS levels and cellular stress. (Created with BioRender.com)
Paper: NRF1 coordinates mitochondrial adaptations to dampen intracellular ROS and inflammatory responses during ischemia reperfusion. Jiakun Li, et al. Cell Death Discov. 2025;11(NA). PMC12081606, F7
Pathway figure: Working model
